HTR2C (Homo sapiens): relations recorded in Comparative Toxicogenomics Database
This database curates links between chemicals and genes. Its gene-to-gene pairs are inferred by rule, often only because both genes are linked to the same chemical, so the cited papers may not show a direct effect.

HTR2C controls expression of PRL [PMID 19997080].
HTR2C has its expression controlled by NOG [PMID 27188386].
HTR2C has its state changed by CYP2C9 [PMID 14726986, 15094477, 18083778]; CYP2D6 [PMID 14726986, 15094477, 18083778].
HTR2C is affected by 2-(4-iodo-2,5-dimethoxyphenyl)-1-methylethylamine; 3,4-methylenedioxymethamphetamine [PMID 29458138]; Bardoxolone methyl [PMID 28790194]; Citalopram; Citalopram analog; Norfluoxetine; SB 206553 [PMID 18083778]; SB 243213; aflatoxin B1 [PMID 20106945, 27153756, 30157460]; agomelatine; all-trans-retinoic acid [PMID 21934132]; amitriptyline; aripiprazole; arsenite(3-) [PMID 23974009]; benzo[a]pyrene [PMID 27901495]; bisphenol A [PMID 28505145, 31601247]; calcitriol [PMID 16002434, 21592394]; clomipramine; clozapine; cyclosporin A [PMID 20106945]; dioxygen [PMID 24236059]; dorsomorphin [PMID 27188386]; entinostat [PMID 26272509]; fenfluramine; fluoxetine.
HTR2C is affected by fluphenazine; mesulergine; mianserin [PMID 18083778]; mirtazapine [PMID 18083778]; nefazodone; nortriptyline [PMID 8131152]; olanzapine; phenylmercury acetate [PMID 26272509, 27188386]; sarpogrelate; testosterone [PMID 21592394]; thimerosal [PMID 27188386]; trazodone; trichostatin A [PMID 24935251]; valproic acid [PMID 23179753, 24935251, 25979313, 28001369]; vorinostat [PMID 27188386].